Curated chemical-gene interactions, Comparative Toxicogenomics Database
Organism: Blattella germanica

Interactions in context:
- PARA gene mutant form results in decreased susceptibility to the compound (PMID 11886774, 11886779)
- PARA gene polymorphism affects the susceptibility to the compound (PMID 16431283)
- PARA mRNA alternative form affects the susceptibility to the compound (PMID 12097481)

Compound: decamethrin (MeSH C017180)
